NOC4L (nucleolar complex associated 4 homolog (S. cerevisiae))
Signalling relations curated in SPIKE. Organism: Homo sapiens.

Interacts with: VIM (Y2H) [PMID 16189514, 17145710]; MED19 (Y2H) [PMID 17145710]; ZNRD2 (Y2H) [PMID 16189514, 17145710]; NT5C2 (Y2H) [PMID 16189514, 17145710]; TSC22D4 (Y2H) [PMID 16189514, 17145710]; GSTK1 (Y2H) [PMID 17145710]; USHBP1 (Y2H) [PMID 17145710]; DAZAP2 (Y2H) [PMID 16189514, 17145710]; KRT15 (Y2H) [PMID 16189514, 17145710]; PRSS23 (Y2H) [PMID 16169070, 17145710]; NECAB2 (Y2H) [PMID 16189514]; PLSCR1 (Y2H) [PMID 16189514, 17145710]